EC 3.4.21.B7: mannan-binding lectin-associated serine protease 1 (BRENDA) (part 2 of 3)
Reaction: endopeptidase activity. It triggers the activation of complement cascade by activating the C4 and C2 components. It activates the C4 component by cleaving the alpha-chain of C4

Ki:
- 0.000007 mM for Schistocerca gregaria protease inhibitor-1 (pH and temperature not specified in the publication, recombinant enzyme); Homo sapiens [Heja 2012, Dobo 2014]
- 0.000007 mM for Schistocerca gregaria protease inhibitor-2 variant FCTRKLCY (pH not specified in the publication, temperature not specified in the publication); Homo sapiens [Heja 2012]
- 0.000014 mM for MCTRKLCY (pH and temperature not specified in the publication, recombinant enzyme); Homo sapiens [Heja 2012]
- 0.00002 mM for MCTRKLCW (pH and temperature not specified in the publication, recombinant enzyme); Homo sapiens [Heja 2012]
- 0.000027 mM for ACTRKLCW (pH and temperature not specified in the publication, recombinant enzyme); Homo sapiens [Heja 2012]
- 0.000065 mM for GICSRSLPPICIPD (in 20 mM HEPES, 145 mM NaCl, 5 mM CaCl2, and 0.05% (v/v) Triton X-100, at pH 7.6 and 22°C); Homo sapiens [Kocsis 2010]
- 0.000065 mM for sunflower MASP inhibitor-1 (pH and temperature not specified in the publication, recombinant enzyme); Homo sapiens [Heja 2012]
- 0.000275 mM for cyclic GICSRSLPPICIPD (in 20 mM HEPES, 145 mM NaCl, 5 mM CaCl2, and 0.05% (v/v) Triton X-100, at pH 7.6 and 22°C); Homo sapiens [Kocsis 2010]
- 0.087 mM for VCTRLWCN (pH and temperature not specified in the publication, recombinant enzyme); Homo sapiens [Heja 2012]
- 0.153 mM for VCTRLWCE (pH and temperature not specified in the publication, recombinant enzyme); Homo sapiens [Heja 2012]
- 0.176 mM for VCTRLYCN (pH and temperature not specified in the publication, recombinant enzyme); Homo sapiens [Heja 2012]

KM:
- 0.0048 mM for Complement component C2 (37°C, cleavage by the MASP-1 CCP1-CCP2-SP fragment); Homo sapiens [Ambrus 2003]
- 0.18 mM for Nalpha-benzoyl-L-arginine ethyl ester (pH 7.4, 30°C); Homo sapiens [Rossi 2001]
- 0.31 mM for N-carboxybenzyloxyglycine-L-arginine thiobenzyl ester (pH 7.4, 30°C); Homo sapiens [Rossi 2001]
- 1000 mM for N-carbobenzoxy-L-alanine-4-nitrophenyl ester (pH 8, 25°C); Mus musculus [Ogata 1995]
- 13 mM for complement C2 (cleavage by activated MASP-1 ent); Rattus norvegicus [Chen 2004]
- 13 mM for complement C2 (complement component C2); Rattus norvegicus [Chen 2004]
- 20 mM for N-carbobenzoxy-L-lysine-4-nitrophenyl ester (pH 6, 25°C); Mus musculus [Ogata 1995]
- 33 mM for N-carbobenzoxy-L-tyrosine-4-nitrophenyl ester (pH 8, 25°C); Mus musculus [Ogata 1995]
- 8.9 mM for benzoyl-L-arginine p-nitroanilide (cleavage by activated MASP-1 ent); Rattus norvegicus [Chen 2004]

kcat:
- 0.1 s-1 for Complement component C2 (37°C, cleavage by the MASP-1 CCP1-CCP2-SP fragment); Homo sapiens [Ambrus 2003]
- 0.35 s-1 for Nalpha-benzoyl-L-arginine ethyl ester (pH 7.4, 30°C); Homo sapiens [Rossi 2001]
- 1.23 s-1 for N-carboxybenzyloxyglycine-L-arginine thiobenzyl ester (pH 7.4, 30°C); Homo sapiens [Rossi 2001]
- 3.9 s-1 for Complement component C2 (cleavage by activated MASP-1 ent); Rattus norvegicus [Chen 2004]
- 4.3 s-1 for benzoyl-L-arginine p-nitroanilide (cleavage by activated MASP-1 ent); Rattus norvegicus [Chen 2004]
- 6.08 s-1 for N-carboxybenzyloxyglycine-L-arginine thiobenzyl ester (pH 7.4, 30°C); Homo sapiens [Rossi 2001]

kcat/KM:
- 0.4 mM-1 s-1 for high-molecular weight kininogen (pH and temperature not specified in the publication); Homo sapiens [Dobo 2014]
- 0.4 mM-1 s-1 for kininogen (recombinant MASP-1, at pH 7.8 and 37°C); Homo sapiens [Dobo 2011]
- 0.45 mM-1 s-1 for proform mannan-binding lectin-associated serine protease 1 (pH and temperature not specified in the publication); Homo sapiens [Dobo 2014]
- 1.2 mM-1 s-1 for proform mannan-binding lectin-associated serine protease 3 (pH and temperature not specified in the publication); Homo sapiens [Dobo 2014]
- 12 mM-1 s-1 for proform mannan-binding lectin-associated serine protease 2 (pH and temperature not specified in the publication); Homo sapiens [Dobo 2014]
- 180 mM-1 s-1 for protease activated receptor 4 (pH and temperature not specified in the publication); Homo sapiens [Dobo 2014]
- 30 mM-1 s-1 for Complement component C2 (pH and temperature not specified in the publication); Homo sapiens [Dobo 2014]
- 6 mM-1 s-1 for complement component C3i (pH and temperature not specified in the publication); Homo sapiens [Dobo 2014]

Function:
- enzyme MASP-1 shows a more relaxed substrate specificity compared to the related complement enzymes, crystal structure analysis, overview. The catalytic triad of zymogen MASP-1 is in an active-like conformation, while the S1 pocket is blocked and the oxyanion hole is distorted, which are typical features of zymogen serine proteases. Upon activation, the new amino-terminus forms a salt-bridge with Asp645 rearranging the surface loopsand allowing the oxyanion hole and the S1 pocket to form. In the structure of zymogen MASP-1 two positive side chains might be able to substitute for the amino-terminus aiding Aspc194to rotateto the active-like position; Homo sapiens [Dobo 2014]
- the catalytic activity of MASP-1 suppresses its expression through intracellular rapid autoactivation and autodegradation; Homo sapiens [Degn 2013b]
- malfunction (N-terminal parts of MASP-1 enzyme which only contain non-enzymatic domains, and a stable zymogen mutant form of enzyme MASP-1 are ineffective to stimulate endothelial cells); Homo sapiens [Megyeri 2014]
- malfunction (enzyme-deficient mice lack alternative pathway activation because factor D remains as a proenzyme in the serum); Mus musculus [Sekine 2013]
- malfunction (increased MASP-1 plasma levels in patients in the suba-cute phase of myocardial infarction, but decreased levels of MASP-1 in patients withacute ischemic stroke); Homo sapiens [Dobo 2014]
- malfunction (presence of a functional alternative pathway in a human patient with Malpuech-Michels-Mingarelli-Carnevale (3MC) syndrome caused by a genetic defect in the MASP1 gene, which abolishes the production of all three splice products of this gene: mannan-binding lectin-associated serine proteases 1 and 3, and MBL-associated protein of 44 kDa, a human complement); Homo sapiens [Degn 2014]
- metabolism (MASP-1 is a protease of the lectin pathway of complement); Homo sapiens [Degn 2013b]
- metabolism (among the components of the mannose-binding lectinMASPs complexes only enzyme MASP-1 is able to trigger response in human umbilical vein endothelial cells and the proteolytic activity of MASP-1 is essential); Homo sapiens [Megyeri 2014]
- metabolism (both MASP-1 and MASP-2 are essential for lectin pathway activation in normal human serum); Homo sapiens [Dobo 2014]
- metabolism (human umbilical vein endothelial cells, activated by recombinnat MASP-1, secrete interleukin-6 and interleukin-8, but not interleukin-1alpha, interleukin-1ra, TNFalpha and MCP-1. rMASP-1 induces interleukin-6 and interleukin-8 production with different kinetics. Enzyme-triggered interleukin-6 and interleukin-8 production is regulated predominantly by the p38-MAPK pathway. The supernatant of rMASP-1-stimulated cells activates the chemotaxis of neutrophil granulocytes as an integrated effect of cytokine production); Homo sapiens [Jani 2014]
- metabolism (influence of buffer composition on the activity of the alternative pathway of complement activation in mice in the presence and the absence of the Masp1 gene products: MASP-1, MASP-3, and MAp44); Mus musculus [Degn 2014]
- metabolism (target binding of pattern recognition molecules leads to the activation of zymogen mannan-binding lectin-associated serine proteases and triggers the lectin pathway, an antibody-independent activation route of the complement system, which provides immediate defense against pathogens and altered self-cells, but also causes severe tissue damage after stroke, heart attack, and other ischemia reperfusion injuries. MASP-2 and MASP-1 are both essential pathway components); Homo sapiens [Heja 2012]
- metabolism (the enzyme is associated with humoral pattern-recognition molecules, overview); Homo sapiens [Thiel 2012]
- metabolism (the enzyme is part of the lectin pathway complement cascade, that is part of the innate immune system responsible for the initiation of inflammation and elimination of invading foreign cells); Mus musculus [La Bonte 2012]
- physiological function (MASP-1 and MASP-3 seem to be involved in activation of both the lectin and alternative complement system pathways); Mus musculus [Sekine 2013]
- physiological function (MASP-1 cleaves complement component C2 but not complement component C4 and therefore is not capable of generating C3 convertase alone); Homo sapiens [Hess 2012]
- physiological function (MASP-1 does not require binding to mannose binding lectin-A, mannose binding lectin-C, or ficolin-A to activate the alternative pathway of complement); Mus musculus [Banda 2011]
- physiological function (MASP-1 is not an activator of complement factor D precursor); Homo sapiens [Oroszlan 2016]
- physiological function (MASP-1, the most abundant enzyme of the complement lectin pathway, can induce p38-MAPK activation, NFkappaB signaling, and Ca2+-mobilization in endothelial cells and induces a unique cytokine pattern in endothelial cells linking complement system and neutrophil granulocytes. Besides initializing the complement lectin pathway, MASP-1 may activate neutrophils indirectly, via the endothelial cells, which link these effective antimicrobial host defense mechanisms); Homo sapiens [Jani 2014]
- physiological function (addition of recombinant active MASP-1 to a a microvascular, whole blood flow model results in accelerated fibrin clot formation while addition of inhibitor SGMI-1 delays it. MASP-1 inhibition and especially inhibition of both lectin pathway and complement pathway significantly diminishes fibrin deposition upon complement activation); Homo sapiens [Jenny 2015c]
- physiological function (besides playing a crucial role in complement activation, the enzyme also triggers other cascade systems and even cells to mount a more powerful innate immune response, multiple roles of MASP-1 in the initiation of the innate immune response, overview. Enzyme MASP-1 is the one responsible for triggering the lectin pathway via its ability to rapidly autoactivate then cleave MASP-2, and possibly MASP-3. MASP-1 interacts with the coagulation cascade and the kinin generating system, and it can also activate endothelial cells eliciting pro-inflammatory signaling. MASP-1 seems to be a major link between the complementsystem and coagulation. Role of MASP-1 in endothelial cell activation and blood coagulation, and role of the enzyme in cardiovascular diseases, detailed overview); Homo sapiens [Dobo 2014]
- physiological function (enzyme MASP-1 plays a central role in the early innate immune response. The initiation complexes of the lectin pathway, consisting of mannose-binding lectin and associated serine proteases (MASPs) elicit Ca2+-signaling in cultured endothelial cells. The recombinant catalytic fragment of MASP-1 activates endothelial cells by cleaving protease activated receptor 4. Mannose binding lectin-mannan-binding lectin-associated serine protease 1 complexes trigger intracellular Ca2+-signaling in human umbilical vein endothelial cells, overview); Homo sapiens [Megyeri 2014]
- physiological function (in cells over-expressing gcMASP-1, transcript levels of almost all immune components, except gcMBL and gcC5, are significantly enhanced, and gcIL1beta, gcTNF-alpha, gcIFN, gcCD59, gcC5aR1, and gcITGb-2 are significantly upregulated after exposure to Aeromonas hydrophila. MASP-1 interference downregulates the transcript levels after Aeromonas hydrophila challenge. In addition, gcMASP-1 activates NF-kappaB signaling); Ctenopharyngodon idella [Dang 2017]
- physiological function (mannan-binding lectin-associated serine proteases MASP-1 and MASP-2 can readily form heterodimers after dissociation and re-association, however, in the presence of Ca2+ exchange of subunits is slow between the homodimers. Modeling of isoforms MASP-1:MASP-3 heterodimer formation indicates that subunits of these proteins are readily exchanged even in the presence of Ca2+); Homo sapiens [Parej 2014]
- physiological function (recombinant expression of MASP-1 in HUVECs decreases the expression of ICAM-2 and increases that of E-selectin, whereas ICAM-1, VCAM-1 and P-selectin expression remain unchanged. These changes result in increased adherence between differentiated PLB-985 cells and endothelial cells. Complement MASP-1 can increase adhesion between neutrophils and endothelial cells ina direct fashion); Homo sapiens [Jani 2016]
- physiological function (the addition of mannan-binding lectin or ficolins allows the formation of serine proteases MASP-1-MASP-2 co-complexes. Co-complexes have a functional role in activating complement and are present in serum at varying levels, impacting on the degree of complement activation. Coexpression of MASP-2 with MASP-1, MASP-3, or mannan-binding lectin-associated protein 4 leads to detectable levels of heterodimers); Homo sapiens [Degn 2013a]
- physiological function (the bradykinin production by MASP-1 may contribute to the pro-inflammatory effect of the lectin pathway of complement and to the elevated bradykinin levels in hereditary angioedema patients); Homo sapiens [Dobo 2011]
- physiological function (the enzyme MASP-1 is part of the lectin pathway of the complement system and is able to induce and promote clot formation, MASP-1-induced clotting is dependent on prothrombin); Homo sapiens [Jenny 2015a]
- physiological function (the mannose-binding lectin-associated serine protease-1 is a significant contributor to coagulation in a murine model of occlusive thrombosis, it plays a key role in thrombus formation in vitro and in vivo. Whole blood aggregation demonstrated increased mannose-binding lectin-mannose-binding lectin-associated serine protease complex-dependent platelet aggregation); Mus musculus [La Bonte 2012]
- physiological function (the pro-factor D cleaving activity of MASP-1/-3 is not required for alternative pathway function, overview); Mus musculus [Degn 2014]
- physiological function (the pro-factor D cleaving activity of MASP-1/-3 is not required for alternative pathway function, overview. In humans, neither MASP-1 nor MASP-3 are required for alternative pathway function, overview); Homo sapiens [Degn 2014]

Expression:
- down-regulated (the catalytic activity of MASP-1 suppresses its expression through rapid auto-activation and autodegradation intracellularly, not inhibited by addition of inhibitors to the culture medium); Homo sapiens [Degn 2013b]
- up-regulated (expression is up-regulated in spleen and head kidney following challenges with Streptococcus agalactiae and Aeromonas hydrophila as well as in hepatocytes and monocytes/macrophages after in vitro stimulation with Streptococcus agalactiae and Aeromonas hydrophila); Oreochromis niloticus [Mu 2019]
- up-regulated (transcription is induced by Aeromonas hydrophila in vivo and in vitro and also by lipopolysaccharide and flagellin stimulation in vitro); Ctenopharyngodon idella [Dang 2017]

Localisation:
- extracellular; Homo sapiens [Thiel 2012, Megyeri 2014, Hess 2012]

Source tissue:
- transcription is widely distributed in different tissues; Ctenopharyngodon idella [Dang 2017]
- astrocyte; Homo sapiens [Sorensen 2005]
- blood; Homo sapiens [Mayilyan 2006]
- blood plasma; Homo sapiens [Sorensen 2005, Gulla 2010, Dobo 2011, Parej 2014, Megyeri 2014, Dobo 2014, Jenny 2015a, Hess 2012]
- blood plasma (immunohistochemic determination of enzyme levels in plasma samples and variations over time, MASP-1 levels after the induction of an acute-phase response by operation for colorectal cancer show an initial short decrease, concomitant with an increase in C-reactive protein levels, followed by an increase, doubling the MASP-1 concentration after 2 days, overview); Homo sapiens [Thiel 2012]
- blood serum; Mus musculus [La Bonte 2012]
- endothelial cell; Mus musculus, Homo sapiens [La Bonte 2012, Megyeri 2014]
- endothelial cell (human umbilical vein endothelial cells); Homo sapiens [Jani 2014]
- intestine (expression is widely found in intestine, spleen and kidney); Oreochromis niloticus [Mu 2019]
- kidney (expression is widely found in intestine, spleen and kidney); Oreochromis niloticus [Mu 2019]
- liver; Mus musculus, Homo sapiens [Takahashi 1993, Takada 1993, Takayama 1994]
- liver (high expression level); Oreochromis niloticus [Mu 2019]
- liver (major source); Homo sapiens [Schwaeble 2004]
- liver (primary site of MASP-1 synthesis); Homo sapiens [Sorensen 2005]
- plasma; Homo sapiens [Moller-Kristensen 2007]
- serum; Homo sapiens, Mus musculus [Matsushita 1995, Takayama 1994, Ogata 1995, Schwaeble 2004, Brown 2007, Moller-Kristensen 2007]
- serum (MASP-1 is present in the sera of mannose binding lectin/ficolin-A-deficient mice); Mus musculus [Banda 2011]
- spleen (expression is widely found in intestine, spleen and kidney); Oreochromis niloticus [Mu 2019]

Post-translational modification:
- glycoprotein; Homo sapiens [Chen 2001]
- proteolytic modification (enzyme MASP-1 performs autoactivation through proteolytic cleavage of its zymogen); Homo sapiens [Dobo 2014]
- proteolytic modification (enzyme MASP-1 performs autoactivation through proteolytic cleavage of its zymogen. Natural MASP-1 is activated by cleavage in the activation peptide, generating an A-chain (CUB-EGF-CUB-CCPCCP) and a B-chain (the serine protease domain), which remain associated through a disulphide bridge. MASP-1 autodegradation occurs intracellularly, not inhibited by addition of inhibitors to the culture medium); Homo sapiens [Degn 2013b]
- proteolytic modification (proenzyme is cleaved between Arg448 and Ile449); Homo sapiens [Thielens 2001]
- proteolytic modification (unactivated proenzyme is converted into the active form comprised of two polypeptides by cleavage between Arg448 and Ile449); Homo sapiens [Matsushita 1998]

Variants:
- MASP-1 ent, catalytically active form of MASP-1 produced by substituting residues 425Lys-His-Ile-Ser-Arg; Rattus norvegicus [Chen 2004]
- generation of a MASP-1 catalytic fragment encoding the CCP1-CCP2-SP region (rMASPcf); Homo sapiens [Megyeri 2014]
- generation of a MASP-1-deficient mouse model; Mus musculus [Sekine 2013]
- generation of a truncated enzyme version comprising the MAPS-1 CUB1-EGF-CUB2 domains, i.e. MASP-1 D1-3 CBD, rapid dissociation upon EDTA treatment, and heterodimer formation, exchange of subunits between dimers in the presence of Ca2+, overview. Heterodimer formation between N-terminal fragemnts of MASP1 and MASP-2, i.e. MASP-1 D1-3 and MASP-2 D1-3, is structurally allowed but takes place to only a small amount; Homo sapiens [Parej 2014]
- R448Q (site-directed mutagenesis); Homo sapiens [Megyeri 2014]
- R504Q (site-directed mutagenesis, construction of a MASP-1 catalytic fragment, that has a molecular weight of 45.5 kDa and consists of the three C-terminal domains complement control protein 1 and 2 followed by the serine protease domain); Homo sapiens [Hess 2012]
- S627A (kinetic parameters similiar to wild type, mutant is activated by its active counterpart); Homo sapiens [Zundel 2004]
- S646A (site-directed mutagenesis); Homo sapiens [Megyeri 2014]
- S646A (site-directed mutagenesis, the mutant remains as inactive zymogen); Homo sapiens [Degn 2013b]

Subunits:
- in buffer containing EDTA, MASP-1 regions D1-3 dissociate slowly to monomers. Upon re-calcification dimers are re-formed, but this process is even slower; Homo sapiens [Parej 2014]
- the enzyme monomer domains are CUB1-EGF-CUB2-CCP1-CCP2-SP, standing for C1r/C1s-Uegf-BMP domain 1, epidermal growth factor domain, C1r/C1s-Uegf-BMP domain 2, complement control protein domain 1, complement control protein domain 2, and serine protease domain, domain organization of MASP-1, overview; Homo sapiens [Degn 2013b]
- x * 75000, SDS-PAGE; Homo sapiens [Thiel 2012]
- x * 79790, calculated from sequence; Oreochromis niloticus [Mu 2019]
- x * 81000, SDS-PAGE; Mus musculus [Banda 2011]
- dimer (1 * 29000 + 1 * 70000, SDS-PAGE); Mus musculus [Takahashi 1993]
- dimer (1 * 29000 + 1 * 70000, SDS-PAGE, reducing conditions); Mus musculus [Takayama 1994]
- dimer (1 * 32000 + 1 * 34000, SDS-PAGE, reducing conditions); Homo sapiens [Rossi 2001]
- dimer (1 * 58000 + 1 * 30000-32000, SDS-PAGE); Homo sapiens [Thielens 2001]
- dimer (1 * 66000 + 1 * 31000, activated form); Homo sapiens [Matsushita 1998]
- dimer (1 * 70000 + 1 * 29000, activated form); Mus musculus [Matsushita 1998]
- dimer (enzyme three-dimensional structure analysis, the enzyme monomer domains are CUB1-EGF-CUB2-CCP1-CCP2-SP, standing for C1r/C1s-Uegf-BMP domain 1, epidermal growth factor domain, C1r/C1s-Uegf-BMP domain 2, complement control protein domain 1, complement control protein domain 2, and serine protease domain, overview. the enzyme dimer is formed by binding of monomers via CUB1 and EGF domains); Homo sapiens [Dobo 2014]
- dimer (the enzyme monomer domains are CUB1-EGF-CUB2-CCP1-CCP2-SP, standing for C1r/C1s-Uegf-BMP domain 1, epidermal growth factor domain, C1r/C1s-Uegf-BMP domain 2, complement control protein domain 1, complement control protein domain 2, and serine protease domain); Homo sapiens [Parej 2014]
- homodimer; Homo sapiens [Sorensen 2005]

Molecular weight:
- 100000 Da (mature protein); Mus musculus [Takayama 1994]
- 100000 Da (unactivated proenzyme); Mus musculus [Matsushita 1998]
- 29000 Da (1 * 29000 + 1 * 70000, SDS-PAGE); Mus musculus [Takahashi 1993]
- 29000 Da (1 * 29000 + 1 * 70000, SDS-PAGE, reducing conditions); Mus musculus [Takayama 1994]
- 29000 Da (1 * 70000 + 1 * 29000, activated form); Mus musculus [Matsushita 1998]
- 30000 Da (SDS-PAGE and Western blot analysis, partially activated form); Homo sapiens [Zundel 2004]
- 31000 Da (1 * 66000 + 1 * 31000, activated form); Homo sapiens [Matsushita 1998]
- 32000 Da (1 * 32000 + 1 * 34000, SDS-PAGE, reducing conditions); Homo sapiens [Rossi 2001]
- 34000 Da (1 * 32000 + 1 * 34000, SDS-PAGE, reducing conditions); Homo sapiens [Rossi 2001]
- 38000 Da (calculated molecular mass of the MASP-1 CUB-EGF fragment in the presence of Ca2+); Homo sapiens [Thielens 2001]
- 50000 Da (SDS-PAGE, non-reducing conditions); Homo sapiens [Rossi 2001]
- 58000 Da (1 * 58000 + 1 * 30000-32000, SDS-PAGE); Homo sapiens [Thielens 2001]
- 600000 Da (large enzyme complexes in plasma, gel filtration); Homo sapiens [Thiel 2012]
- 65000 Da (SDS-PAGE); Homo sapiens [Chen 2001]
- 66000 Da (1 * 66000 + 1 * 31000, activated form); Homo sapiens [Matsushita 1998]
- 70000 Da (1 * 29000 + 1 * 70000, SDS-PAGE); Mus musculus [Takahashi 1993]
- 70000 Da (1 * 29000 + 1 * 70000, SDS-PAGE, reducing conditions); Mus musculus [Takayama 1994]
- 70000 Da (1 * 70000 + 1 * 29000, activated form); Mus musculus [Matsushita 1998]
- 75000 Da (x * 75000, SDS-PAGE); Homo sapiens [Thiel 2012]
- 76980 Da (calculated from sequence analysis); Homo sapiens [Schwaeble 2004]
- 77040 Da (calculated from nucleic acid sequence); Homo sapiens [Takada 1993]
- 81000 Da (x * 81000, SDS-PAGE); Mus musculus [Banda 2011]
- 87000 Da (MASP-1, gel filtration); Homo sapiens [Gulla 2010]
- 90000 Da (SDS-PAGE and Western blot analysis, proenzyme form); Homo sapiens [Zundel 2004]
- 90000 Da (Western blot analysis); Homo sapiens [Sorensen 2005]
- 90000 Da (proenzyme); Homo sapiens [Thielens 2001]
- 93000 Da (unactivated proenzyme); Homo sapiens [Matsushita 1998]

References:
[Takahashi 1993] Takahashi, A.; Takayama, Y.; Hatsuse, H.; Kawakami, M. Presence of a serine protease in the complement-activating component of the complement-dependent bactericidal factor, RaRF, in mouse serum (1993), Biochem. Biophys. Res. Commun., 190, 681-687.
[Takada 1993] Takada, F.; Takayama, Y.; Hatsuse, H.; Kawakami, M. A new member of the C1s family of complement proteins found in a bactericidal factor, Ra-reactive factor, in human serum (1993), Biochem. Biophys. Res. Commun., 196, 1003-1009.
[Matsushita 1995] Matsushita, M.; Ezekowitz, R.A.; Fujita, T. The Gly-54--Asp allelic form of human mannose-binding protein (MBP) fails to bind MBP-associated serine protease (1995), Biochem. J., 311, 1021-1023.
[Matsushita 1998] Matsushita, M.; Endo, Y.; Fujita, T. MASP1 (MBL-associated serine protease 1) (1998), Immunobiology, 199, 340-347.
[Chen 2001] Chen, C.B.; Wallis, R. Stoichiometry of complexes between mannose-binding protein and its associated serine proteases. Defining functional units for complement activation (2001), J. Biol. Chem., 276, 25894-25902.
[Rossi 2001] Rossi, V.; Cseh, S.; Bally, I.; Thielens, N.M.; Jensenius, J.C.; Arlaud, G.J. Substrate specificities of recombinant mannan-binding lectin-associated serine proteases-1 and -2 (2001), J. Biol. Chem., 276, 40880-40887.
[Takayama 1994] Takayama, Y.; Takada, F.; Takahashi, A.; Kawakami, M. A 100-kDa protein in the C4-activating component of Ra-reactive factor is a new serine protease having module organization similar to C1r and C1s (1994), J. Immunol., 152, 2308-2316.
[Ogata 1995] Ogata, R.T.; Low, P.J.; Kawakami, M. Substrate specificities of the protease of mouse serum Ra-reactive factor (1995), J. Immunol., 154, 2351-2357.
[Thielens 2001] Thielens, N.M.; Cseh, S.; Thiel, S.; Vorup-Jensen, T.; Rossi, V.; Jensenius, J.C.; Arlaud, G.J. Interaction properties of human mannan-binding lectin (MBL)-associated serine proteases-1 and -2, MBL-associated protein 19, and MBL (2001), J. Immunol., 166, 5068-5077.
[Ambrus 2003] Ambrus, G.; Gal, P.; Kojima, M.; Szilagyi, K.; Balczer, J.; Antal, J.; Graf, L.; Laich, A.; Moffatt, B.E.; Schwaeble, W.; Sim, R.B.; Zavodszky, P. Natural substrates and inhibitors of mannan-binding lectin-associated serine protease-1 and -2: a study on recombinant catalytic fragments (2003), J. Immunol., 170, 1374-1382.
[Chen 2004] Chen, C.B.; Wallis, R. Two mechanisms for mannose-binding protein modulation of the activity of its associated serine proteases (2004), J. Biol. Chem., 279, 26058-26065.
[Sorensen 2005] Sorensen, R.; Thiel, S.; Jensenius, J.C. Mannan-binding-lectin-associated serine proteases, characteristics and disease associations (2005), Semin. Immunopathol., 27, 299-319.
[Schwaeble 2004] Schwaeble, W.J.; Stover, C.; Reid, K.B. Mannan-binding lectin-associated serine proteases (2004), Handbook of Proteolytic Enzymes(Barrett,A. J. ,Rawlings,N. D. ,Woessner,J. F. ,Eds. )Academic Press, 2, 1623-1627.
[Zundel 2004] Zundel, S.; Cseh, S.; Lacroix, M.; Dahl, M.R.; Matsushita, M.; Andrieu, J.P.; Schwaeble, W.J.; Jensenius, J.C.; Fujita, T.; Arlaud, G.J.; Thielens, N.M. Characterization of recombinant mannan-binding lectin-associated serine protease (MASP)-3 suggests an activation mechanism different from that of MASP-1 and MASP-2 (2004), J. Immunol., 172, 4342-4350.
[Mayilyan 2006] Mayilyan, K.R.; Presanis, J.S.; Arnold, J.N.; Hajela, K.; Sim, R.B. Heterogeneity of MBL-MASP complexes (2006), Mol. Immunol., 43, 1286-1292.
[Brown 2007] Brown, K.S.; Keogh, M.J.; Tagiuri, N.; Grainge, M.J.; Presanis, J.S.; Ryder, S.D.; Irving, W.L.; Ball, J.K.; Sim, R.B.; Hickling, T.P. Severe fibrosis in hepatitis C virus-infected patients is associated with increased activity of the mannan-binding lectin (MBL)/MBL-associated serine protease 1 (MASP-1) complex (2007), Clin. Exp. Immunol., 147, 90-98.
[Moller-Kristensen 2007] Moller-Kristensen, M.; Thiel, S.; Sjoeholm, A.; Matsushita, M.; Jensenius, J.C. Cooperation between MASP-1 and MASP-2 in the generation of C3 convertase through the MBL pathway (2007), Int. Immunol., 19, 141-149.
[Gulla 2010] Gulla, K.C.; Gupta, K.; Krarup, A.; Gal, P.; Schwaeble, W.J.; Sim, R.B.; OConnor, C.D.; Hajela, K. Activation of mannan-binding lectin-associated serine proteases leads to generation of a fibrin clot (2010), Immunology, 129, 482-495.
[Kocsis 2010] Kocsis, A.; Kekesi, K.A.; Szasz, R.; Vegh, B.M.; Balczer, J.; Dobo, J.; Zavodszky, P.; Gal, P.; Pal, G. Selective inhibition of the lectin pathway of complement with phage display selected peptides against mannose-binding lectin-associated serine protease (MASP)-1 and -2: significant contribution of MASP-1 to lectin pathway activation (2010), J. Immunol., 185, 4169-4178.
[Banda 2011] Banda, N.K.; Takahashi, M.; Takahashi, K.; Stahl, G.L.; Hyatt, S.; Glogowska, M.; Wiles, T.A.; Endo, Y.; Fujita, T.; Michael Holers, V.; Arend, W.P. Mechanisms of mannose-binding lectin-associated serine proteases-1/3 activation of the alternative pathway of complement (2011), Mol. Immunol., 49, 281-289.
[Dobo 2011] Dobo, J.; Major, B.; Kekesi, K.A.; Szabo, I.; Megyeri, M.; Hajela, K.; Juhasz, G.; Zavodszky, P.; Gal, P. Cleavage of kininogen and subsequent bradykinin release by the complement component: mannose-binding lectin-associated serine protease (MASP)-1 (2011), PLoS ONE, 6, e20036.
[Sekine 2013] Sekine, H.; Takahashi, M.; Iwaki, D.; Fujita, T. The role of MASP-1/3 in complement activation (2013), Adv. Exp. Med. Biol., 735, 41-53.
[Thiel 2012] Thiel, S.; Jensen, L.; Degn, S.E.; Nielsen, H.J.; Gal, P.; Dobo, J.; Jensenius, J.C. Mannan-binding lectin (MBL)-associated serine protease-1 (MASP-1), a serine protease associated with humoral pattern-recognition molecules: normal and acute-phase levels in serum and stoichiometry of lectin pathway components (2012), Clin. Exp. Immunol., 169, 38-48.
[Heja 2012] Heja, D.; Harmat, V.; Fodor, K.; Wilmanns, M.; Dobo, J.; Kekesi, K.A.; Zavodszky, P.; Gal, P.; Pal, G. Monospecific inhibitors show that both mannan-binding lectin-associated serine protease-1 (MASP-1) and -2 are essential for lectin pathway activation and reveal structural plasticity of MASP-2 (2012), J. Biol. Chem., 287, 20290-20300.
[La Bonte 2012] La Bonte, L.; Pavlov, V.; Tan, Y.; Takahashi, K.; Takahashi, M.; Banda, N.; Zou, C.; Fujita, T.; Stahl, G. Mannose-binding lectin-associated serine protease-1 is a significant contributor to coagulation in a murine model of occlusive thrombosis (2012), J. Immunol., 188, 885-891.
[Degn 2013a] Degn, S.E.; Jensen, L.; Olszowski, T.; Jensenius, J.C.; Thiel, S. Co-complexes of MASP-1 and MASP-2 associated with the soluble pattern-recognition molecules drive lectin pathway activation in a manner inhibitable by MAp44 (2013), J. Immunol., 191, 1334-1345.
[Degn 2014] Degn, S.; Jensenius, J.; Thiel, S. The pro-factor D cleaving activity of MASP-1/-3 is not required for alternative pathway function (2014), J. Immunol., 192, 5447-5448.
[Parej 2014] Parej, K.; Hermann, A.; Donath, N.; Zavodszky, P.; Gal, P.; Dobo, J. Dissociation and re-association studies on the interaction domains of mannan-binding lectin (MBL)-associated serine proteases, MASP-1 and MASP-2, provide evidence for heterodimer formation (2014), Mol. Immunol., 59, 1-9.
[Megyeri 2014] Megyeri, M.; Jani, P.K.; Kajdacsi, E.; Dobo, J.; Schwaner, E.; Major, B.; Rigo, J.; Zavodszky, P.; Thiel, S.; Cervenak, L.; Gal, P. Serum MASP-1 in complex with MBL activates endothelial cells (2014), Mol. Immunol., 59, 39-45.
[Dobo 2014] Dobo, J.; Schroeder, V.; Jenny, L.; Cervenak, L.; Zavodszky, P.; Gal, P. Multiple roles of complement MASP-1 at the interface of innate immune response and coagulation (2014), Mol. Immunol., 61, 69-78.
[Jenny 2015a] Jenny, L.; Dobo, J.; Gal, P.; Schroeder, V. MASP-1 of the complement system promotes clotting via prothrombin activation (2015), Mol. Immunol., 65, 398-405.
[Hess 2012] Hess, K.; Ajjan, R.; Phoenix, F.; Dobo, J.; Gal, P.; Schroeder, V. Effects of MASP-1 of the complement system on activation of coagulation factors and plasma clot formation (2012), PLoS ONE, 7, e35690.
[Jani 2014] Jani, P.K.; Kajdacsi, E.; Megyeri, M.; Dobo, J.; Doleschall, Z.; Futosi, K.; Timar, C.I.; Mocsai, A.; Mako, V.; Gal, P.; Cervenak, L. MASP-1 induces a unique cytokine pattern in endothelial cells: a novel link between complement system and neutrophil granulocytes (2014), PLoS ONE, 9, e87104.
[Degn 2013b] Degn, S.E.; Thiel, S.; Jensenius, J.C. Recombinant expression of the autocatalytic complement protease MASP-1 is crucially dependent on co-expression with its inhibitor, C1 inhibitor (2013), Protein Expr. Purif., 88, 173-182.
[Dang 2017] Dang, Y.F.; Shen, Y.B.; Xu, X.Y.; Wang, S.T.; Meng, X.Z.; Li, L.S.; Zhang, M.; Hu, M.Y.; Lv, L.Q.; Wang, R.Q.; Li, J.L. Mannan-binding lectin-associated serine protease-1 (MASP-1) mediates immune responses against Aeromonas hydrophila invitro and invivo in grass carp (2017), Fish Shellfish Immunol., 66, 93-102 .
[Mu 2019] Mu, L.; Yin, X.; Wu, H.; Han, K.; Wu, L.; Ding, M.; Bian, X.; Li, B.; Fu, S.; Liang, F.; Guo, Z.; Ye, J. Expression and functional characterization of a mannose-binding lectin-associated serine protease-1 (MASP-1) from Nile tilapia (Oreochromis niloticus) in host defense against bacterial infection (2019), Fish Shellfish Immunol., 91, 68-77 .
[Oroszlan 2016] Oroszlan, G.; Kortvely, E.; Szakacs, D.; Kocsis, A.; Dammeier, S.; Zeck, A.; Ueffing, M.; Zavodszky, P.; Pal, G.; Gal, P.; Dobo, J. MASP-1 and MASP-2 do not activate pro-factor D in resting human blood, whereas MASP-3 is a potential activator kinetic analysis involving specific MASP-1 and MASP-2 inhibitors (2016), J. Immunol., 196, 857-865 .
[Jenny 2015c] Jenny, L.; Dobo, J.; Gal, P.; Schroeder, V. MASP-1 of the complement system promotes clotting via prothrombin activation (2015), Mol. Immunol., 65, 398-405 .
[Jani 2016] Jani, P.K.; Schwaner, E.; Kajdacsi, E.; Debreczeni, M.L.; Ungai-Salanki, R.; Dobo, J.; Doleschall, Z.; Rigo, J.; Geiszt, M.; Szabo, B.; Gal, P.; Cervenak, L. Complement MASP-1 enhances adhesion between endothelial cells and neutrophils by up-regulating E-selectin expression (2016), Mol. Immunol., 75, 38-47 .